# rno-miR-107-3p

Organism: Rattus norvegicus
Source: miRTarBase
Content: experimentally tested microRNA to target interactions; genes are those of the organism named

Repressed targets with strong evidence (4):
- Arnt (aryl hydrocarbon receptor nuclear translocator): qRT-PCR, Western blot; PMID 22792280
- Cpt1a (carnitine palmitoyltransferase 1A): qRT-PCR, Western blot; PMID 28375178
- Pdcd10 (programmed cell death 10): Luciferase reporter assay, Western blot (site UAACUUGAAAGCGAUAUGCUGCA ); PMID 22482882
- Srebf1 (sterol regulatory element binding transcription factor 1): qRT-PCR, Western blot; PMID 28375178
